ceramide 1-phosphate
Mus musculus, Comparative Toxicogenomics Database, MeSH C065576

Effects on cell and tissue processes:
- [2,4,5,2',4',5'-hexachlorobiphenyl affects ceramide biosynthetic process] which results in decreased abundance of ceramide 1-phosphate, in Embryo, Mammalian, Neural Stem Cells, Cell Line (PMID 34627992)
- [3,3'-dichlorobiphenyl affects ceramide biosynthetic process] which results in decreased abundance of ceramide 1-phosphate, in Embryo, Mammalian, Neural Stem Cells, Cell Line (PMID 34627992)
- [Tetrachlorodibenzodioxin affects ceramide biosynthetic process] which results in decreased abundance of ceramide 1-phosphate, in Embryo, Mammalian, Neural Stem Cells, Cell Line (PMID 34627992)
